Organism: Homo sapiens
Source: Phospho.ELM

Substrates and sites (11):
- SNCA (synuclein alpha): S129 DPDNEAYEMPSEEGYQDYEPE; PMID 10852916
- EZR (ezrin): T567 NMRQGRDKYKTLRQIRQGNTK; PMID 15843435
- PDGFRB (platelet derived growth factor receptor beta): S1104 CPAPRAEAEDSFL; PMID 15271984
- RPLP2 (ribosomal protein lateral stalk subunit P2): S102 EEKKDEKKEESEESDDDMGFG; S105 KDEKKEESEESDDDMGFGLFD; PMID 12379128
- PDE6G (phosphodiesterase 6G): T62 DDIPGMEGLGTDITVICPWEA; PMID 12624098
- OPRD1 (opioid receptor delta 1): T358 AREATARERVTACTPSDGPGG; T361 ATARERVTACTPSDGPGGGAA; S363 ARERVTACTPSDGPGGGAAA; PMID 11040053
- MC4R (melanocortin 4 receptor): S329 CYPLGGLCDLSSRY; S330 YPLGGLCDLSSRY; PMID 12639913
- TUBB3 (tubulin beta 3 class III): T409 TGEGMDEMEFTEAESNMNDLV; S420 EAESNMNDLVSEYQQYQDATA; S444 GEMYEDDEEESEAQGPK; PMID 12631274
- FPR1 (formyl peptide receptor 1): S328 ASLERALTEDSTQTSDTATNS; T329 SLERALTEDSTQTSDTATNST; T331 ERALTEDSTQTSDTATNSTLP; S332 RALTEDSTQTSDTATNSTLPS; T334 LTEDSTQTSDTATNSTLPSAE; T336 EDSTQTSDTATNSTLPSAEVA; S338 STQTSDTATNSTLPSAEVALQ; T339 TQTSDTATNSTLPSAEVALQA; PMID 7836371
- HRH1 (histamine receptor H1): S398 KFTWKRLRSHSRQYVSGLHMN; PMID 15107581
- ADRB2 (adrenoceptor beta 2): T384 NKLLCEDLPGTEDFVGHQGTV; S396 DFVGHQGTVPSDNIDSQGRNC; S401 QGTVPSDNIDSQGRNCSTNDS; S407 DNIDSQGRNCSTNDSLL; PMID 8662852

Kinase or kinase group: GRK-2
